Ligand: PF4V1
Organism: Homo sapiens
Protein name: Platelet factor 4 variant

Receptors in cell-cell communication lists:
CXCR3 (C-X-C chemokine receptor type 3): listed by CellCall (via LIANA), CellChatDB (via LIANA), CellChatDB v2, ConnectomeDB2025, ICELLNET (via LIANA), ICELLNET v2, LIANA consensus, NicheNet v2, OmniPath ligrecextra, connectomeDB2020; CXCL signalling; secreted signaling; KEGG: hsa04060; Chemokine: CXC; secreted ligand; stimulation; PMID 22633458, 28859966, 12782716
ADRA1B (Alpha-1B adrenergic receptor): listed by Qiao 2014
DERL1 (Derlin-1): listed by Qiao 2014
F2 (Prothrombin): listed by Qiao 2014
GABBR1 (Gamma-aminobutyric acid type B receptor subunit 1): listed by Qiao 2014
ITGA2 (Integrin alpha-2): listed by Qiao 2014
ITGB5 (Integrin beta-5): listed by Qiao 2014
KRT1 (Keratin, type II cytoskeletal 1): listed by Qiao 2014
LDLR (Low-density lipoprotein receptor): listed by OmniPath ligrecextra
NCOA3 (Nuclear receptor coactivator 3): listed by Qiao 2014
OR2T6 (Olfactory receptor 2T6): listed by Qiao 2014
OR3A2 (Olfactory receptor 3A2): listed by Qiao 2014
OR8D2 (Olfactory receptor 8D2): listed by Qiao 2014
PROCR (Endothelial protein C receptor): listed by OmniPath ligrecextra; PMID 9395524
RYR2 (Ryanodine receptor 2): listed by Qiao 2014
SDC2 (Syndecan-2): listed by OmniPath ligrecextra; PMID 7524669
SLC1A5 (Neutral amino acid transporter B(0)): listed by Qiao 2014
THBD (Thrombomodulin): listed by OmniPath ligrecextra
THRAP3 (Thyroid hormone receptor-associated protein 3): listed by Qiao 2014